AURKAIP1
Type: protein
Organism: Homo sapiens
Identifier: Q9NWT8
Protein name: Small ribosomal subunit protein bS22, mitochondrial

Curated causal relations that act on it:
1. AURKA (Aurora kinase A) stabilizes AURKAIP1 by phosphorylation at Ser70 (MLVPRKMsVSPLESW).
  Evidence (PMID 17957726; Homo sapiens, HeLa cell): AIP is phosphorylated on Serine 70 by Aurora‐A but not Aurora‐B and expression of phosphorylation mimic mutant of AIP results in prolonged protein stability compared to unphosphorylatable mutant. Phosphorylation of AIP Prolongs its Protein Stability